Propylthiouracil
Homo sapiens, Comparative Toxicogenomics Database, MeSH D011441

Propylthiouracil results in decreased expression of mRNA:
- CTSB, LRP2, TG, TPO (PMID 22342233)
- CCL2, ITGB5 (PMID 23397585)
- ACE2 (PMID 32808185)

Propylthiouracil results in increased expression of mRNA:
- ID2, ID3, KLF9, TBX3, ZNF676 (PMID 23397585)
- TMPRSS2 (PMID 32808185)

Propylthiouracil results in decreased activity of protein:
- DIO1 (PMID 16131326)
- MPO (PMID 17070108)
- TPO (PMID 22342233)

Propylthiouracil results in increased activity of protein:
- HSF1 (PMID 34170685)
- TAS2R38 (PMID 21629661)

Propylthiouracil affects the activity of:
- TAS2R38 (PMID 22384968)

Interactions in context:
- CA6 gene polymorphism affects the susceptibility to Propylthiouracil (PMID 22312435)
- Propylthiouracil inhibits the reaction [Monocrotaline results in decreased expression of CDH1 protein] (PMID 36942326)
- Propylthiouracil inhibits the reaction [Monocrotaline results in increased expression of CDH2 protein] (PMID 36942326)
- [Propylthiouracil results in decreased activity of DIO1 protein] which affects the metabolism of Triiodothyronine, Reverse (PMID 25962824)
- Propylthiouracil inhibits the reaction [Monocrotaline results in increased expression of FN1 protein] (PMID 36942326)
- Propylthiouracil inhibits the reaction [Monocrotaline results in increased expression of GATA3 protein] (PMID 36942326)
- Propylthiouracil inhibits the reaction [Monocrotaline results in increased expression of GATA4 protein] (PMID 36942326)
- Propylthiouracil inhibits the reaction [Monocrotaline results in increased expression of GATA6 protein] (PMID 36942326)
- Propylthiouracil inhibits the reaction [Monocrotaline results in increased expression of JAG1 protein] (PMID 36942326)
- Propylthiouracil inhibits the reaction [Monocrotaline results in increased expression of JAG2 protein] (PMID 36942326)
- Propylthiouracil inhibits the reaction [Monocrotaline results in decreased expression of MIR200B] (PMID 36942326)
- Propylthiouracil inhibits the reaction [Monocrotaline results in decreased expression of MIR200C] (PMID 36942326)
- Propylthiouracil inhibits the reaction [Monocrotaline results in increased expression of NOTCH1 protein] (PMID 36942326)
- Propylthiouracil inhibits the reaction [Monocrotaline results in increased expression of NOTCH2 protein] (PMID 36942326)
- Propylthiouracil binds to and results in increased activity of NR1I2 protein (PMID 33049310)
- PRB1 protein modified form affects the susceptibility to Propylthiouracil (PMID 22312435)
- Propylthiouracil inhibits the reaction [Monocrotaline results in increased expression of SMAD3 protein] (PMID 36942326)
- Propylthiouracil inhibits the reaction [Monocrotaline results in increased expression of SNAI1 protein] (PMID 36942326)
- Probenecid inhibits the reaction [Propylthiouracil results in increased activity of TAS2R38 protein] (PMID 21629661)
- TAS2R38 gene polymorphism affects the susceptibility to Propylthiouracil (PMID 17684414, 22312435)
- Propylthiouracil binds to and results in decreased activity of TPO protein (PMID 26865668)
- Propylthiouracil inhibits the reaction [Monocrotaline results in increased expression of VIM protein] (PMID 36942326)
- Propylthiouracil inhibits the reaction [Monocrotaline results in increased expression of ZEB1 protein] (PMID 36942326)

Effects on cell and tissue processes:
- Propylthiouracil affects ATP metabolic process, in Hep G2 Cells (PMID 32949729)
- Propylthiouracil affects ATP metabolic process, in Induced Pluripotent Stem Cells (PMID 32949729)
- Propylthiouracil affects ATP metabolic process, in Neural Stem Cells (PMID 32949729)
- [Propylthiouracil affects ATP metabolic process] which results in decreased abundance of Adenosine Triphosphate, in Hep G2 Cells (PMID 32949729)
- [Propylthiouracil affects ATP metabolic process] which results in decreased abundance of Adenosine Triphosphate, in Induced Pluripotent Stem Cells (PMID 32949729)
- [Propylthiouracil affects ATP metabolic process] which results in decreased abundance of Adenosine Triphosphate, in Neural Stem Cells (PMID 32949729)
- [Propylthiouracil affects the activity of TAS2R38] which results in increased detection of chemical stimulus involved in sensory perception of bitter taste, in Taste Buds (PMID 22384968)
- Propylthiouracil results in increased detection of chemical stimulus involved in sensory perception of bitter taste, in Taste Buds (PMID 22384968)
- Propylthiouracil results in decreased membrane lipid catabolic process (PMID 15473886)
- Propylthiouracil results in increased negative regulation of cell population proliferation, in Hep G2 Cells (PMID 32949729)
- Propylthiouracil results in increased negative regulation of cell population proliferation, in Induced Pluripotent Stem Cells (PMID 32949729)
- Propylthiouracil results in increased negative regulation of cell population proliferation, in Neural Stem Cells (PMID 32949729)
- Probenecid inhibits the reaction [[Propylthiouracil results in increased activity of TAS2R38 protein] which results in increased positive regulation of cytosolic calcium ion concentration], in HEK293 Cells (PMID 21629661)
- [Propylthiouracil results in increased activity of TAS2R38 protein] which results in increased positive regulation of cytosolic calcium ion concentration, in HEK293 Cells (PMID 21629661)
